Candidate Homo sapiens genes, from OCR of the figure and alias matching: WNT5A, CDC42, PC, PAH
Candidate Mus musculus genes, from OCR of the figure and alias matching: Wnt5a, Cdc42, pc, Pah

Caption: Model representing that Wnt/planar cell polarity signaling contributes to the association between pericytes and developing blood vessels via the Wnt5a-Fzd7-cdc42 axis. The up-regulation of cdc42 on Wnt5a/Fzd7 signaling results in increased motility and polarity, which in turn results in healthy growth. A lack of Wnt5a/Fzd7 signaling results in less motility and polarity, which in turn leads to a loss or reduction of the interaction between endothelial cells (EC) and pericytes (Pc) and eventually a loss of arteries, leading to PAH.
Paper: Activation of the Wnt/Planar Cell Polarity Pathway Is Required for Pericyte Recruitment during Pulmonary Angiogenesis. Ke Yuan, et al. Am J Pathol. 2015 Jan;185(1):69-84. PMC4278244, F7
Pathway figure: Model representing that Wnt/planar cell polarity signaling contributes to the association between pericytes and developing blood vessels via the Wnt5a-Fzd7-cdc42 axis
